MNXR134982: TRANS-RXNAVI-26524.ce.brachyexp.TAGATOSE_TAGATOSE

Reaction: PMF [side 1] + D-tagatopyranose [side 1] = PMF [side 2] + D-tagatopyranose [side 2]
Mass and charge balanced. Transport between compartments.
Compounds:
- PMF (MNXM01; mnx:PMF), H, charge 1, SMILES [H+]
- D-tagatopyranose (MNXM1364099; chebi:4249), C6H12O6, charge 0, SMILES OCC1(O)OC[C@@H](O)[C@H](O)[C@@H]1O

The same reaction in each source database:
- ModelSEED rxn05689 (TRANS-RXNAVI-26524.ce.brachyexp.TAGATOSE_TAGATOSE; D-Tagatose transport in via proton symport): H+ [outside] + D-Tagatose [outside] = H+ [inside] + D-Tagatose [inside]
